Midomafetamine (USAN/INN)
KEGG drug D11172
Also called: MDMA

## Properties
Formula: C11H15NO2
Exact mass: 193.1103
Mol weight: 193.24

## Efficacy
Stimulant (central), Hallucinogen

## Targets
SLC18A2 (VMAT2)
SLC6A4 (HTT)
SLC6A3 (DAT1)
SLC6A2 (NAT1)

## Pathways of the targets
Synaptic vesicle cycle (hsa04721)
Serotonergic synapse (hsa04726)
Dopaminergic synapse (hsa04728)

## Classification
Target-based classification of drugs > Transporters > Solute carrier family > SLC6 > SLC6A2 (NAT1)
Target-based classification of drugs > Transporters > Solute carrier family > SLC6 > SLC6A3 (DAT1)
Target-based classification of drugs > Transporters > Solute carrier family > SLC6 > SLC6A4 (HTT)
Target-based classification of drugs > Transporters > Solute carrier family > SLC18 > SLC18A2 (VMAT2)

## Comment
Adjunct to psychotherapy in the treatment of PTSD
Same as: C07577
Chemical structure group: DG03316

## Cross-references
CAS: 42542-10-9
PubChem: 376219096
